Compound: Plutonium
KEGG compound C19159

## Properties
- Formula: Pu
- Exact mass: 238.0496
- Mol weight: 244.00

## Cross-references
- CAS: 7440-07-5
- PubChem: 124489831
